MNXR139489: melamine aminohydrolase

Reaction: H(+) + ammeline + H2O = ammelide + NH4(+)
Mass and charge balanced.
Compounds:
- H(+) (MNXM1; mnx:PROTON), H, charge 1, SMILES [H+]
- ammeline (MNXM2637; chebi:28646), C3H5N5O, charge 0, SMILES NC1=NC(N)=NC(O)=N1
- H2O (WATER; mnx:WATER), H2O, charge 0, SMILES [H]O[H]
- ammelide (MNXM2636; chebi:28134), C3H4N4O2, charge 0, SMILES NC1=NC(O)=NC(O)=N1
- NH4(+) (MNXM729302; chebi:28938), H4N, charge 1, SMILES [H][N+]([H])([H])[H]
EC numbers: 3.5.4.45 (melamine deaminase); 3.5.99.-

The same reaction in each source database:
- KEGG R06969 (melamine aminohydrolase): Ammeline + H2O <=> Ammelide + Ammonia
- MetaCyc RXN-8016: ammeline + H2O => ammelide + ammonium
- Rhea 26201: ammeline + H2O + H(+) = ammelide + NH4(+)
- ModelSEED rxn04778 (R06969): H2O + H+ + Ammeline = NH3 + Ammelide
- ModelSEED rxn42663: H2O + H+ + Ammeline = Ammelide + NH4+
